mucin degradation locus of Capnocytophaga canimorsus (PUL0206)
============================================================

Experimentally studied polysaccharide utilization locus (dbCAN-PUL).
Substrate: mucin
Direction: degradation
Organism: Capnocytophaga canimorsus
Genome: CP002113.1, 1883302-1899913
Loci: Ccan_17420-Ccan_17490
Evidence: gene deletion mutant and growth assay
PMID: 25736888
CAZyme families: GH2
Paper: Glycan-foraging systems reveal the adaptation of Capnocytophaga canimorsus to the dog mouth. 25736888, mBio. 2015 Mar 3;6(2):e02507. doi: 10.1128/mBio.02507-14.

UNLABELLED: Capnocytophaga canimorsus is known to form two kinds of cells on blood agar plates (coccoid and bacillary), evoking phase variation. When grown in coculture with animal cells these bacteria appeared only as bacilli, but in the presence of vancomycin they were round, indicating that coccoid shapes likely result from weakening of the peptidoglycan layer. Polysaccharide utilization locus 5 (PUL5) and sialidase mutant bacteria, unable to retrieve glycans from glycoproteins, grew less than wild-type bacteria and also appeared polymorphic unless GlcNAc was added, suggesting that C. canimorsus is unable to synthesize GlcNAc, an essential component of peptidoglycan. Accordingly, a genome analysis was conducted and revealed that C. canimorsus strain 5 lacks the GlmM and GlmU enzymes, which convert glucosamine into GlcNAc. Expression of the Escherichia coli GlmM together with the acetyltransferase domain of GlmU allowed PUL5 mutant bacteria to grow normally, indicating that C. canimorsus is a natural auxotroph that relies on GlcNAc harvested from the host N-glycoproteins for peptidoglycan synthesis. Mucin, a heavily O-glycosylated protein abundant in saliva, also rescued growth and the shape of PUL5 mutant bacteria. Utilization of mucin was found to depend on Muc, a Sus-like system encoded by PUL9. Contrary to all known PUL-encoded systems, Muc cleaves peptide bonds of mucin rather than glycosidic linkages. Thus, C. canimorsus has adapted to build its peptidoglycan from the glycan-rich dog's mouth glycoproteins. IMPORTANCE: Capnocytophaga canimorsus is a bacterium that lives as a commensal in the dog mouth and causes severe infections in humans. In vitro, it forms two kinds of cells (coccoid and bacillary), evoking phase variation. Here, we show that cell rounding likely results from weakening of the peptidoglycan layer due to a shortage of N-acetylglucosamine (GlcNAc). C. canimorsus cannot synthesize GlcNAc because of the lack of key enzymes. In its niche, the dog mouth, C. canimorsus retrieves GlcNAc by foraging glycans from salivary mucin and N-linked glycoproteins through two different apparatuses, Muc and Gpd, both of which are related to the Bacteroides starch utilization system. The Muc system is peculiar in the sense that the enzyme of the complex is a protease and not a glycosylhydrolase, as it cleaves peptide bonds in order to capture glycan chains. This study provides a molecular genetic demonstration for the complex adaptation of C. canimorsus to its ecological niche, the oral cavity of dogs.

Genes in order:

Ccan_17420, 1-2100 (-)
Ccan_17430, 2291-5131 (-)
Ccan_17440, 5170-6492 (-)
Ccan_17450, 6516-8003 (-)
Ccan_17460, 8038-8430 (-)
Ccan_17470, 8443-11601 (-): transporter, TC 1.B.14.6.1
Ccan_17480, 11942-15073 (-): CAZyme, GH2
Ccan_17490, 15077-16612 (-)